EC 4.2.3.148: cembrene C synthase

Class: Lyases (EC 4.-.-.-) > Carbon-oxygen lyases (EC 4.2.-.-) > Acting on phosphates (EC 4.2.3.-)
Reaction catalysed:
- (2E,6E,10E)-geranylgeranyl diphosphate = cembrene C + diphosphate
Rhea reactions: (2E,6E,10E)-geranylgeranyl diphosphate = cembrene C + diphosphate (RHEA:42988)
Comments:
- Isolated from the bacterium Streptomyces sp. SANK 60404.
- This bifunctional enzyme also produces (R)-nephthenol (cf. EC 4.2.3.149).
Cofactors recorded on its proteins: Mg(2+) (1)

Swiss-Prot proteins (1 in 1 organisms):
- Streptomyces sp: dtcycA (M1V9Q0)
